HSPA9: pathway-derived functional interactions
Reactome functional interaction network. Organism: Homo sapiens.

- HSPA9 acts on [activation] FXN, ISCU, LYRM4, LYRM7, NDUFS1, NDUFS2, NDUFS7, NDUFS8, NDUFV1, NDUFV2, NFS1, NUBPL, UQCRFS1.
- HSPA9 inhibits (-) [inhibition] GPR37, PRKN, SNCA, STUB1.
- HSPA9 is acted on by [catalysis] PMPCA, PMPCB.
- HSPA9 is acted on by [expression control] MYC.
- HSPA9 is functionally linked, without direction, to [same complex, shared input] APOO, APOOL, CHCHD3, CHCHD6, CLPP, CLPX, DNAJC11, IMMT, LONP1, MICOS10, MICOS13, MTX1, MTX2, NDUFB8, OTC, SAMM50, TMEM11.
- HSPA9 is functionally linked, without direction, to [same complex] DNAJC19, GRPEL1, GRPEL2, HSCB, PAM16, TIMM17A, TIMM17B, TIMM21, TIMM23, TIMM44, TIMM50.
- HSPA9 is functionally linked, without direction, to [same reaction] SNCB, TOR2A.